Curated chemical-gene interactions, Comparative Toxicogenomics Database
Organism: Rattus norvegicus

Effects on cell and tissue processes:
- the compound results in increased negative regulation of cholesterol biosynthetic process, in Lens, Crystalline (PMID 31231834)

Compound: 4-(5-fluoro-3-(4-(2-methyl-1H-imidazol-1-yl)benzyloxy)phenyl)-4-methoxy-3,4,5,6-tetrahydro-2H-pyran (MeSH C492911)
